Class: voltage-gated ion channel

Ligands:
- Approved drug: mefenamic acid (activator; human; PMID 11207363)
- Approved drug: niflumic acid (activator, positive; human; PMID 7969055)
- Approved drug: zinc pyrithione (activator; pEC50 5.0; human; PMID 17435769)
- ML277 (activator, activation; pEC50 6.6; human; PMID 22910039)
- R-L3 (activator; pEC50 6.0; human; PMID 9658209)
- (3R,4S)-293B (channel blocker, antagonist; pIC50 4.8-5.0; human; PMID 16909339, 11739240)
- 3S,4R-293B (channel blocker, antagonist; pIC50 4.5; human; PMID 11739240)
- HMR-1556 (channel blocker, antagonist; pIC50 7.1; human; PMID 16909339)
- IKs124 (channel blocker; pIC50 8.1; human; PMID 15579540)
- JNJ303 (channel blocker; pIC50 7.2; human; PMID 19439185)
- L735821 (channel blocker; pIC50 6.8-7.5; human; PMID 12815162, 9397166)
- azimilide (channel blocker; pIC50 5.3; mouse; PMID 9313924)
- ML252 (inhibitor; pIC50 5.5; human; PMID 9767160)
- XE991 (inhibitor, non-selective; pKd 6.1; human; PMID 10825393)
- linopirdine (inhibitor, non-selective; pIC50 4.4; mouse; PMID 12690036)

Target: Kv7.1
Family: Voltage-gated potassium channels (Kv)
Genes: human KCNQ1; mouse Kcnq1; rat Kcnq1